Reaction catalysed:
- L-anticapsin + L-alanine + ATP = bacilysin + ADP + phosphate + H(+)
Rhea reactions: L-anticapsin + L-alanine + ATP = bacilysin + ADP + phosphate + H(+) (RHEA:44332)
Cofactors recorded on its proteins: Mg(2+) (3)
Pathways recorded on its proteins:
- Antibiotic biosynthesis; bacilysin biosynthesis (3)

Swiss-Prot proteins (3 in 3 organisms):
- Bacillus amyloliquefaciens (Bacillus velezensis): bacD (Q8KWS8)
- Bacillus subtilis: bacD (Q8KWT3)
- Bacillus subtilis (strain 168): bacD (P39641)

This is EC 6.3.2.49, L-alanine--L-anticapsin ligase.
Other names: alanine-anticapsin ligase; L-Ala-L-anticapsin ligase
Class: Ligases (EC 6.-.-.-) > Forming carbon-nitrogen bonds (EC 6.3.-.-) > Acid--amino-acid ligases (peptide synthases) (EC 6.3.2.-)
Comments:
- The enzyme, characterized from the bacterium Bacillus subtilis, is involved in the biosynthesis of the nonribosomally synthesized dipeptide antibiotic bacilysin, composed of L-alanine and L-anticapsin.
- Formerly EC 6.3.2.28.
